MNXR130214: glucan 1,4-alpha-glucosidase

Reaction: isomaltose + H2O = 2 beta-D-glucose
Mass and charge balanced.
EC numbers: 3.2.1.3 (glucan 1,4-alpha-glucosidase)

The same reaction in each source database:
- SABIO-RK 11002: H2O + Isomaltose = 2 beta-D-Glucose
